EC 1.2.1.11: aspartate-semialdehyde dehydrogenase

Reaction catalysed:
- L-aspartate 4-semialdehyde + phosphate + NADP(+) = 4-phospho-L-aspartate + NADPH + H(+)
Other names: ASA dehydrogenase; aspartic semialdehyde dehydrogenase; L-aspartate-beta-semialdehyde dehydrogenase
Class: Oxidoreductases (EC 1.-.-.-) > Acting on the aldehyde or oxo group of donors (EC 1.2.-.-) > With NAD(+) or NADP(+) as acceptor (EC 1.2.1.-)
Rhea reactions: L-aspartate 4-semialdehyde + phosphate + NADP(+) = 4-phospho-L-aspartate + NADPH + H(+) (RHEA:24284)
Pathways recorded on its proteins:
- Amino-acid biosynthesis; L-methionine biosynthesis via de novo pathway; L-homoserine from L-aspartate (55)
- Amino-acid biosynthesis; L-threonine biosynthesis; L-threonine from L-aspartate (55)
- Amino-acid biosynthesis; L-lysine biosynthesis via DAP pathway; (S)-tetrahydrodipicolinate from L-aspartate (48)

Swiss-Prot proteins (55 in 54 organisms):
- Actinobacillus pleuropneumoniae (Haemophilus pleuropneumoniae): asd (Q44151)
- Aquifex aeolicus (strain VF5): asd (O67716)
- Archaeoglobus fulgidus (strain ATCC 49558 / DSM 4304 / JCM 9628 / NBRC 100126 / VC-16): asd (O28766)
- Aspergillus fumigatus (strain ATCC MYA-4609 / CBS 101355 / FGSC A1100 / Af293) (Neosartorya fumigata): hom2 (Q4WWR8)
- Azotobacter vinelandii: asd (P96198)
- Bacillus subtilis (strain 168): asd (Q04797)
- Blastomyces gilchristii (strain SLH14081) (Blastomyces dermatitidis): BDBG_16922 (A0A179UL48)
- Bordetella pertussis (strain Tohama I / ATCC BAA-589 / NCTC 13251): asd (P41399)
- Buchnera aphidicola subsp. Acyrthosiphon pisum (strain APS) (Acyrthosiphon pisum symbiotic bacterium): asd (P57523)
- Buchnera aphidicola subsp. Baizongia pistaciae (strain Bp): asd (Q89AB8)
- Buchnera aphidicola subsp. Schizaphis graminum (strain Sg): asd (Q8K9B5)
- Campylobacter jejuni subsp. jejuni serotype O:2 (strain ATCC 700819 / NCTC 11168): asd (Q59291)
- Candida albicans (strain SC5314 / ATCC MYA-2876) (Yeast): HOM2 (Q5ALM0)
- Corynebacterium flavescens: asd (P41400)
- Corynebacterium glutamicum (strain ATCC 13032 / DSM 20300 / JCM 1318 / BCRC 11384 / CCUG 27702 / LMG 3730 / NBRC 12168 / NCIMB 10025 / NRRL B-2784 / 534): asd (P0C1D8)
- Corynebacterium melassecola: asd (P0C1D9)
- Cryptococcus deneoformans (strain JEC21 / ATCC MYA-565) (Cryptococcus neoformans var. neoformans serotype D): CNA02450 (Q5KPK7)
- Escherichia coli (strain K12): asd (P0A9Q9)
- Escherichia coli O157:H7: asd (P0A9R0)
- Escherichia coli O6:H1 (strain CFT073 / ATCC 700928 / UPEC): asd (Q8FCR6)
- Haemophilus influenzae (strain ATCC 51907 / DSM 11121 / KW20 / Rd): asd (P44801)
- Helicobacter pylori (strain ATCC 700392 / 26695) (Campylobacter pylori): asd (O25801)
- Helicobacter pylori (strain J99 / ATCC 700824) (Campylobacter pylori J99): asd (Q9ZK28)
- Legionella pneumophila: asd (O31219)
- Leptospira interrogans serogroup Icterohaemorrhagiae serovar Lai (strain 56601): asd (P41394)
- Leptospira interrogans serogroup Icterohaemorrhagiae serovar copenhageni (strain Fiocruz L1-130): asd (Q75FC8)
- Methanocaldococcus jannaschii (strain ATCC 43067 / DSM 2661 / JAL-1 / JCM 10045 / NBRC 100440) (Methanococcus jannaschii): asd (Q57658)
- Methanothermobacter thermautotrophicus (strain ATCC 29096 / DSM 1053 / JCM 10044 / NBRC 100330 / Delta H) (Methanobacterium thermoautotrophicum): asd (O26890)
- Mycobacterium bovis (strain ATCC BAA-935 / AF2122/97): asd (P0A543)
- Mycobacterium tuberculosis (strain ATCC 25618 / H37Rv): asd (P9WNX5)
- Mycobacterium tuberculosis (strain CDC 1551 / Oshkosh): asd (P9WNX4)
- Mycolicibacterium smegmatis (Mycobacterium smegmatis): asd (P41404)
- Neisseria meningitidis serogroup A / serotype 4A (strain DSM 15465 / Z2491): asd (P57008)
- Neisseria meningitidis serogroup B (strain ATCC BAA-335 / MC58): asd (P30903)
- Prochlorococcus marinus (strain SARG / CCMP1375 / SS120): asd (P49420)
- Pseudomonas aeruginosa (strain ATCC 15692 / DSM 22644 / CIP 104116 / JCM 14847 / LMG 12228 / 1C / PRS 101 / PAO1): asd (Q51344)
- Rickettsia bellii (strain RML369-C): asd (Q1RIB3)
- Rickettsia conorii (strain ATCC VR-613 / Malish 7): asd (Q92IJ0)
- Rickettsia felis (strain ATCC VR-1525 / URRWXCal2) (Rickettsia azadi): asd (Q4UM57)
- Rickettsia prowazekii (strain Madrid E): asd (Q9ZDL2)
- Rickettsia typhi (strain ATCC VR-144 / Wilmington): asd (Q68X56)
- Saccharomyces cerevisiae (strain ATCC 204508 / S288c) (Baker's yeast): HOM2 (P13663)
- Salmonella typhi: asd (P0A1F9)
- Salmonella typhimurium (strain LT2 / SGSC1412 / ATCC 700720): asd (P0A1F8)
- Schizosaccharomyces pombe (strain 972 / ATCC 24843) (Fission yeast): hom2 (P78780)
- Shewanella sp. (strain DB6705): asd (Q56732)
- Shewanella violacea (strain JCM 10179 / CIP 106290 / LMG 19151 / DSS12): asd (Q56734)
- Shigella flexneri: asd (P0A9R1)
- Streptococcus mutans serotype c (strain ATCC 700610 / UA159): asd (P10539)
- Streptomyces akiyoshiensis: asd (Q53612)
- Synechocystis sp. (strain ATCC 27184 / PCC 6803 / Kazusa): asd (Q55512)
- Trichophyton rubrum (strain ATCC MYA-4607 / CBS 118892) (Athlete's foot fungus): TERG_03598 (A0A080WMA9)
- Vibrio cholerae serotype O1 (strain ATCC 39315 / El Tor Inaba N16961): asd1 (Q9KQG2), asd2 (P23247)
- Vibrio mimicus: asd (Q60080)
